Kdm5b (MGI:MGI:1922855)
Organism: Mus musculus
Type: Gene Ontology causal activity model

Annotated activities:
- Kdm5b has histone H3K4 demethylase activity [direct assay: PMID 17320160]
- Kdm5b acts causally upstream of or within single fertilization [mutant phenotype: PMID 24802759]
- Kdm5b acts causally upstream of or within regulation of estradiol secretion [mutant phenotype: PMID 24802759]
- Kdm5b acts causally upstream of or within positive regulation of gene expression [genetic interaction: PMID 24802759]
- Kdm5b acts causally upstream of or within positive regulation of mammary gland epithelial cell proliferation [mutant phenotype: PMID 24802759]
- Kdm5b acts causally upstream of or within branching involved in mammary gland duct morphogenesis [mutant phenotype: PMID 24802759]
- Kdm5b acts causally upstream of or within uterus morphogenesis [mutant phenotype: PMID 24802759]
- Kdm5b acts causally upstream of or within post-embryonic development [mutant phenotype: PMID 24802759]
- Kdm5b acts causally upstream of or within cellular response to leukemia inhibitory factor [expression pattern: PMID 20439489]
- Kdm5b acts causally upstream of or within mammary duct terminal end bud growth [mutant phenotype: PMID 24802759]